Caption: Aging is associated increased reactive oxygen species (ROS) generation in platelets due to mitochondrial dysfunction. ROS activates the mTOR signaling pathway resulting in increased platelet activation. In older individuals, platelet activation is characterized by increased αIIβ3 integrin activation. Degranulation upon activation induces the releases of coagulation factors and inflammatory mediators. Increased P-selectin expression and release of granzyme A from platelets promotes the formation of platelet-monocyte aggregations and secretion of pro-inflammatory cytokines. These cytokines and platelet-derived cytokines released from granules and PMP promote endothelial activation and increased systemic inflammation. Together, these events contribute to increased systemic inflammation and elevated risk for atherothrombotic events in aging.
Paper: Altered Functions of Platelets During Aging. Emilie Montenont, et al. Curr Opin Hematol. ;26(5):336-342. PMC7039178, F1
Pathway figure: Altered platelet functions during aging
